EC 2.6.1.51: serine--pyruvate transaminase

Other names: serine--pyruvate aminotransferase
Class: Transferases (EC 2.-.-.-) > Transferring nitrogenous groups (EC 2.6.-.-) > Transaminases (EC 2.6.1.-)
Reaction catalysed:
- L-serine + pyruvate = 3-hydroxypyruvate + L-alanine
Rhea reactions: L-serine + pyruvate = 3-hydroxypyruvate + L-alanine (RHEA:22852)
Comments:
- The liver enzyme may be identical with EC 2.6.1.44.
Cofactors recorded on its proteins: pyridoxal 5'-phosphate (10)

Swiss-Prot proteins (10 in 10 organisms):
- Arabidopsis thaliana (Mouse-ear cress): AGT1 (Q56YA5)
- Callithrix jacchus (White-tufted-ear marmoset) (Simia Jacchus): AGXT (P31029)
- Dictyostelium discoideum (Social amoeba): agxt (Q54GT6)
- Felis catus (Cat) (Felis silvestris catus): AGXT (P41689)
- Homo sapiens (Human): AGXT (P21549)
- Mus musculus (Mouse): Agxt (O35423)
- Oryctolagus cuniculus (Rabbit): AGXT (P31030)
- Pongo abelii (Sumatran orangutan) (Pongo pygmaeus abelii): AGXT (Q5RDP0)
- Rattus norvegicus (Rat): Agxt (P09139)
- Thermotoga maritima (strain ATCC 43589 / DSM 3109 / JCM 10099 / NBRC 100826 / MSB8): TM_1400 (Q9X1C0)
